Pathway: polypeptide chain elongation
Organism: Hamiltonella defensa subsp. Acyrthosiphon pisum (strain 5AT)

Class: Protein biosynthesis

Member: Elongation factor P, gene efp (HDEF_1895), UniProt C4K7E2
  Location: Cytoplasm
  Function: Involved in peptide bond synthesis. Alleviates ribosome stalling that occurs when 3 or more consecutive Pro residues or the sequence PPG is present in a protein, possibly by augmenting the peptidyl transferase activity of the ribosome. Modification of Lys-34 is required for alleviation.
  Evidence for the pathway: by sequence model
